MNXR136358: CDP-alcohol phosphatidyltransferase (glycerol 1-phosphate)

Reaction: CMP (MNXM1103302) + 2,3-di-O-geranyl-sn-glycerol-1-phospho-3'-sn-glycerol phosphate (MNXM6671) = sn-glycerol 3-phosphate (MNXM66) + CDP-2,3-digeranylgeranyl-sn-glycerol (MNXM90612)
Not balanced or not checked.
Compounds:
- CMP (MNXM1103302; chebi:60377), C9H12N3O8P, charge -2, SMILES NC1=NC(=O)N([C@@H]2O[C@H](COP(=O)([O-])[O-])[C@@H](O)[C@H]2O)C=C1
- 2,3-di-O-geranyl-sn-glycerol-1-phospho-3'-sn-glycerol phosphate (MNXM6671; biggM:dggpgp)
- sn-glycerol 3-phosphate (MNXM66; chebi:57597), C3H7O6P, charge -2, SMILES O=P([O-])([O-])OC[C@H](O)CO
- CDP-2,3-digeranylgeranyl-sn-glycerol (MNXM90612; biggM:cdgggp)

The same reaction in each source database:
- ModelSEED rxn10454 (CDP-alcohol phosphatidyltransferase (glycerol 1-phosphate); CDGGGPP3): Glycerol-3-phosphate + CDP-2,3-digeranylgeranyl-sn-glycerol = CMP + H+ + 2,3-di-O-geranyl-sn-glycerol-1-phospho-3'-sn-glycerol phosphate
